Htr1d (MGI:MGI:96276)
GO-CAM causal activity model. Organism: Mus musculus.

Annotated activities:
- Htr1d has G protein-coupled serotonin receptor activity [PMID 1557407]
- Htr1d acts causally upstream of or within response to toxic substance [PMID 1557407]
- Htr1d has serotonin binding [PMID 1557407]